Otoa mouse PMID:28511701
GO-CAM causal activity model. Organism: Mus musculus.
Gene products: Otoa

Activities:
1. activity of Otoa [PMID 28511701]
   is causally upstream of or within multicellular organism growth [PMID 28511701]